Type: chemical
Organism: Homo sapiens

Targets:
- [this chemical] down-regulates RIPK1 by chemical inhibition. PMID 19524513

Regulator: 5-(1H-indol-3-ylmethyl)-3-methyl-2-sulfanylidene-4-imidazolidinone
Identifier: CHEBI:91658